Pathway figure: piMGM: incorporating multi-source priors in mixed graphical models for learning disease networks
Paper: piMGM: incorporating multi-source priors in mixed graphical models for learning disease networks. Dimitris V Manatakis, et al. Bioinformatics. 2018 Sep 1;34(17):i848-i856. PMC6129280, Fig. 5
Candidate Homo sapiens genes, from OCR of the figure and alias matching: MAPK12, PIK3CA, PIK3R1, AKT3, MAPK13, MAPK11, NFATC1, PIK3CD, PPP3CA, PI3

Caption: Edge differences between receptor positive (luminal A and B) and receptor negative (HER2, triple negative) breast tumor samples for a common sub-network of the T cell and B cell receptor signaling pathways (left) and the T cell receptor signaling pathway (right). Red edges are those that are more stable in receptor positive breast cancer, while green refers to receptor negative breast cancer. AKT3 and NFATC1 regulation appear to be driving the change between these phenotypic groups
